Curated chemical-gene interactions, Comparative Toxicogenomics Database
Organism: Musca domestica

Interactions in context:
- PARA gene mutant form results in decreased susceptibility to the compound (PMID 29183579)

Compound: fenvalerate (MeSH C017690)
